MNXR171627: reaction in the MetaNetX namespace

Reaction: CMP + 1,2-di-(9Z-octadecenoyl)-sn-glycero-3-phospho-(1D-myo-inositol-3-phosphate) + H(+) = 1D-myo-inositol 3-phosphate + 1,2-di-(9Z-octadecenoyl)-sn-glycero-3-cytidine-5'-diphosphate
Mass and charge balanced.
Compounds:
- CMP (MNXM1103302; chebi:60377), C9H12N3O8P, charge -2, SMILES NC1=NC(=O)N([C@@H]2O[C@H](COP(=O)([O-])[O-])[C@@H](O)[C@H]2O)C=C1
- 1,2-di-(9Z-octadecenoyl)-sn-glycero-3-phospho-(1D-myo-inositol-3-phosphate) (MNXM176571; chebi:144472), C45H81O16P2, charge -3, SMILES CCCCCCCC/C=C\CCCCCCCC(=O)OC[C@H](COP(=O)([O-])O[C@@H]1[C@H](O)[C@H](OP(=O)([O-])[O-])[C@@H](O)[C@H](O)[C@H]1O)OC(=O)CCCCCCC/C=C\CCCCCCCC
- H(+) (MNXM1; mnx:PROTON), H, charge 1, SMILES [H+]
- 1D-myo-inositol 3-phosphate (MNXM1364686; chebi:58401), C6H11O9P, charge -2, SMILES O=P([O-])([O-])O[C@@H]1[C@@H](O)[C@H](O)[C@@H](O)[C@H](O)[C@@H]1O
- 1,2-di-(9Z-octadecenoyl)-sn-glycero-3-cytidine-5'-diphosphate (MNXM146738; chebi:85356), C48H83N3O15P2, charge -2, SMILES CCCCCCCC/C=C\CCCCCCCC(=O)OC[C@H](COP(=O)([O-])OP(=O)([O-])OC[C@H]1O[C@@H](N2C=CC(N)=NC2=O)[C@H](O)[C@@H]1O)OC(=O)CCCCCCC/C=C\CCCCCCCC

The same reaction in each source database:
- Rhea 61216: 1,2-di-(9Z-octadecenoyl)-sn-glycero-3-cytidine-5'-diphosphate + 1D-myo-inositol 3-phosphate = 1,2-di-(9Z-octadecenoyl)-sn-glycero-3-phospho-(1D-myo-inositol-3-phosphate) + CMP + H(+)
